SynGO synapse annotation of dmxl2
Organism: Danio rerio
Type: Gene Ontology causal activity model
Rationale: Fig.3 These figures use fluorescence based Lysotracker staining of acidic compartments to show reduced acidification in the basal domain of the hair cell enriched in synaptic vesicles. This correlates well with a reduced concentration of the synaptic vesicle vacuolar ATPase responsible for synaptic vesicle acidification in Figure 4. Thus reduced acidification and disrupted organization of the vATPase is consistent with Rabconnectin-3 alpha functionally organizing vesicle acidification. Experimental description: For determination of alleles, mRNA was extracted from day 5 zebrafish larvae by standard methods. First-strand cDNA was generated from transcripts with the SuperScript III First-Strand Synthesis System (Invitrogen). Partial rbc3α ds-cDNAs were generated by PCR using primers targeting first (ATG-4551 bp) and second (4222-9105 bp) halves of the predicted full-length transcript (forward primer, 5'-atgcatctgcaccaggtgctgacggg-3'; reverse primer, 5-cacctgtgcatgttcggg-3; forward primer, 5'-gttgccggtcgagatggtggacg-3; reverse primer, 5-ttagaggatctggaatatactggccg-3) and were sequenced with internal primers.

Annotated activities:
1. activity of dmxl2 [confocal microscopy, knockout: PMID 22875945]
   part of: regulation of synaptic vesicle lumen acidification (occurs in cochlea) [PMID 22875945]

Gene products: dmxl2